A compound

## Properties
* Formula: C40H58
* Exact mass: 538.4539
* Mol weight: 538.89

## Reactions
* all-trans-Neurosporene <=> this compound (R06960, EC 5.5.1.18)
* this compound <=> delta-Carotene (R06961)

## Classification
* Lipids > PR  Prenol lipids > PR01 Isoprenoids > PR0107 C40 isoprenoids (tetraterpenes)
* Phytochemical compounds > Terpenoids > Carotenoids and apocarotenoids > Carotenoids

Name of this compound: alpha-Zeacarotene
KEGG compound C14146

## Cross-references
* CAS: 50657-19-7
* PubChem: 7846958
* ChEBI: 35063
* LIPIDMAPS: LMPR01070199
* NIKKAJI: J609.061C
